Tyrosine, Tryptophan, and Phenylalanine Metabolism in Escherichia coli 'BL21-Gold(DE3)pLysS AG'
Subsystem of iECBD_1354, a genome-scale metabolic model of Escherichia coli 'BL21-Gold(DE3)pLysS AG'. It holds 23 reactions and 24 genes.

- D-Erythrose 4-phosphate + H2O + Phosphoenolpyruvate => 2-Dehydro-3-deoxy-D-arabino-heptonate 7-phosphate + Phosphate in the cytosol. 3-deoxy-D-arabino-heptulosonate 7-phosphate synthetase (EC 2.5.1.54), encoded by ECBD_1085 or ECBD_2913 or ECBD_1941. Rhea 14718, 14719; KEGG R01826; MetaNetX MNXR97218.
- 2-Dehydro-3-deoxy-D-arabino-heptonate 7-phosphate => 3-Dehydroquinate + Phosphate in the cytosol. 3-dehydroquinate synthase (EC 4.2.3.4), encoded by ECBD_0358. Rhea 21968, 21970; KEGG R03083; MetaNetX MNXR97447.
- 3-Dehydroquinate => 3-Dehydroshikimate + H2O in the cytosol. 3-dehydroquinate dehydratase, irreversible (EC 4.2.1.10), encoded by ECBD_1953. Rhea 21099, 21097; KEGG R03084; MetaNetX MNXR97449.
- 3-Dehydroshikimate + H+ + Nicotinamide adenine dinucleotide phosphate - reduced <=> Nicotinamide adenine dinucleotide phosphate + Shikimate in the cytosol. Shikimate dehydrogenase (EC 1.1.1.25, 1.1.1.282), encoded by ECBD_1954 or ECBD_0470. Rhea 17739, 17738; KEGG R02413; MetaNetX MNXR104378.
- ATP + Shikimate => ADP + H+ + Shikimate 5-phosphate in the cytosol. Shikimate kinase (EC 2.7.1.71), encoded by ECBD_0357 or ECBD_3276. Rhea 13121, 13122; KEGG R02412; MetaNetX MNXR104379.
- Phosphoenolpyruvate + Shikimate 5-phosphate <=> 5-O-(1-Carboxyvinyl)-3-phosphoshikimate + Phosphate in the cytosol. 3-phosphoshikimate 1-carboxyvinyltransferase (EC 2.5.1.19), encoded by ECBD_2687. Rhea 21259, 21257; KEGG R03460; MetaNetX MNXR103226.
- 5-O-(1-Carboxyvinyl)-3-phosphoshikimate => Chorismate + Phosphate in the cytosol. Chorismate synthase (EC 4.2.3.5), encoded by ECBD_1330. Rhea 21020, 21023; KEGG R01714; MetaNetX MNXR96709.
- Chorismate + L-Glutamine => Anthranilate + L-Glutamate + H+ + Pyruvate in the cytosol. Anthranilate synthase (EC 4.1.3.27), encoded by ECBD_2359 and ECBD_2358. Rhea 21734, 21733; KEGG R00986; MetaNetX MNXR95843.
- Acetyl-CoA + Anthranilate => N-Acetylanthranilate + Coenzyme A in the cytosol. Acetyl-CoA:anthranilate acetyltransferase, encoded by ECBD_2175. Rhea 28551, 28550; MetaNetX MNXR95213.
- Anthranilate + 5-Phospho-alpha-D-ribose 1-diphosphate => Diphosphate + N-(5-Phospho-D-ribosyl)anthranilate in the cytosol. Anthranilate phosphoribosyltransferase (EC 2.4.2.18), encoded by ECBD_2359. Rhea 11771, 11770; KEGG R01073; MetaNetX MNXR95842.
- N-(5-Phospho-D-ribosyl)anthranilate => 1-(2-Carboxyphenylamino)-1-deoxy-D-ribulose 5-phosphate in the cytosol. Phosphoribosylanthranilate isomerase (irreversible) (EC 5.3.1.24), encoded by ECBD_2360. Rhea 21543, 21542; KEGG R03509; MetaNetX MNXR103156.
- 1-(2-Carboxyphenylamino)-1-deoxy-D-ribulose 5-phosphate + H+ => C'-(3-Indolyl)-glycerol 3-phosphate + CO2 + H2O in the cytosol. Indole-3-glycerol-phosphate synthase (EC 4.1.1.48), encoded by ECBD_2360. Rhea 23476, 23479; KEGG R03508; MetaNetX MNXR100814.
- C'-(3-Indolyl)-glycerol 3-phosphate + L-Serine => Glyceraldehyde 3-phosphate + H2O + L-Tryptophan in the cytosol. Tryptophan synthase (indoleglycerol phosphate) (EC 4.2.1.20), encoded by ECBD_2362 and ECBD_2361. Rhea 10535, 10533; KEGG R02722; MetaNetX MNXR104343.
- H2O + L-Tryptophan <=> Indole + Ammonium + Pyruvate in the cytosol. Tryptophanase (L-tryptophan) (EC 4.1.99.1), encoded by ECBD_4324. Rhea 19556, 19553; KEGG R00673; MetaNetX MNXR104941.
- Indole + L-Serine => H2O + L-Tryptophan in the cytosol. Tryptophan synthase (indole) (EC 4.2.1.122, 4.2.1.20), encoded by ECBD_2362 and ECBD_2361. Rhea 26436, 26435; KEGG R00674; MetaNetX MNXR104946.
- C'-(3-Indolyl)-glycerol 3-phosphate => Glyceraldehyde 3-phosphate + Indole in the cytosol. Tryptophan synthase (indoleglycerol phosphate) (EC 4.1.2.8, 4.2.1.20), encoded by ECBD_2362 and ECBD_2361. Rhea 14082, 14081; KEGG R02340; MetaNetX MNXR99889.
- 2-Oxoglutarate + L-Phenylalanine <=> L-Glutamate + Phenylpyruvate in the cytosol. Phenylalanine transaminase (EC 2.6.1.57, 2.6.1.5, 2.6.1.9, 2.6.1.1), encoded by ECBD_3979 or ECBD_2667 or ECBD_4269. Rhea 25153, 25155; KEGG R00694; MetaNetX MNXR126234.
- 2-Oxoglutarate + L-Tyrosine <=> 3-(4-Hydroxyphenyl)pyruvate + L-Glutamate in the cytosol. Tyrosine transaminase (EC 2.6.1.57, 2.6.1.5, 2.6.1.9, 2.6.1.1), encoded by ECBD_3979 or ECBD_2667. Rhea 15094, 15096; KEGG R00734; MetaNetX MNXR105000.
- Chorismate => Prephenate in the cytosol. Chorismate mutase (EC 5.4.99.5), encoded by ECBD_1087 or ECBD_1086. Rhea 13897, 13899; KEGG R01715; MetaNetX MNXR96708.
- Nicotinamide adenine dinucleotide + Prephenate => 3-(4-Hydroxyphenyl)pyruvate + CO2 + Nicotinamide adenine dinucleotide - reduced in the cytosol. Prephenate dehydrogenase (EC 1.3.1.12), encoded by ECBD_1086. Rhea 13872, 13870; KEGG R01728; MetaNetX MNXR103121.
- H+ + Prephenate => CO2 + H2O + Phenylpyruvate in the cytosol. Prephenate dehydratase (EC 4.2.1.91, 4.2.1.51), encoded by ECBD_1087. Rhea 21648, 21649; KEGG R01373; MetaNetX MNXR126086.
- Nicotinamide adenine dinucleotide + Quinate <=> 3-Dehydroquinate + 2 H+ + Nicotinamide adenine dinucleotide - reduced in the cytosol. Quinate dehydrogenase (EC 1.1.1.24, 1.1.1.282), encoded by ECBD_1954. Rhea 22365, 22367; KEGG R01872; MetaNetX MNXR103398.
- H2O + Phosphotyrosine => Phosphate + L-Tyrosine in the periplasm. Phospho-L-tyrosine phosphatase (periplasmic), encoded by ECBD_3977. Rhea 30866, 30863; MetaNetX MNXR104998.